Reaction: an [E2 ubiquitin-conjugating enzyme]-L-cysteine + H(+) + N6-monoubiquitinyl-[protein]-L-lysine = an [E2 ubiquitin-conjugating enzyme]-S-ubiquitinyl-L-cysteine + a [protein]-L-lysine
Mass and charge balanced.
Compounds:
- an [E2 ubiquitin-conjugating enzyme]-L-cysteine (MNXM147038; metacycM:Ubiquitin-carrier-protein-E2-L-cysteine), C3H5NOS*2, charge 0, SMILES [*]N[C@@H](CS)C([*])=O
- H(+) (MNXM1; mnx:PROTON), H, charge 1, SMILES [H+]
- N6-monoubiquitinyl-[protein]-L-lysine (MNXM6407; chebi:134522), C8H14N3O2*3, charge 0, SMILES [*]NCC(=O)NCCCC[C@H](N[*])C([*])=O
- an [E2 ubiquitin-conjugating enzyme]-S-ubiquitinyl-L-cysteine (MNXM147042; metacycM:S-ubiquitinyl-UCP-E2-L-cysteine), C5H7N2O2S*3, charge 0, SMILES [*]NCC(=O)SC[C@H](N[*])C([*])=O
- a [protein]-L-lysine (MNXM729235; metacycM:Protein-L-lysine), C6H13N2O*2, charge 1, SMILES [*]N[C@@H](CCCC[NH3+])C([*])=O

The same reaction in each source database:
- MetaCyc: an [E2 ubiquitin-conjugating enzyme]-S-ubiquitinyl-L-cysteine + a [protein]-L-lysine => an [E2 ubiquitin-conjugating enzyme]-L-cysteine + a [protein]-N6-monoubiquitinyl-L-lysine + H+

Names: RING-type E3 ubiquitin transferase; RBR-type E3 ubiquitin transferase
EC numbers: 2.3.2.27 (RING-type E3 ubiquitin transferase); 2.3.2.31 (RBR-type E3 ubiquitin transferase)
Source identifiers: MetaCyc RXN-15561, MetaCyc RXN-19355
MetaNetX MNXR119450
